ModelSEED biochemistry: EC 1.4.3 (part 2 of 2)

137 reactions.

H2O + O2 + Peptidyl-L-lysyl-peptide <=> NH3 + H2O2 + Peptidyl-allysyl-peptide
  Peptidyl-L-lysyl-peptide:oxygen 6-oxidoreductase (deaminating), rxn06625; EC 1.4.3.13; KEGG R04239
H2O + O2 + Protein-L-lysine <=> NH3 + H2O2 + CPD-8649
  protein-L-lysine:oxygen 6-oxidoreductase (deaminating), rxn20622; EC 1.4.3.13; MetaCyc PROTEIN-LYSINE-6-OXIDASE-RXN; also called lysyl oxidase; protein-lysine 6-oxidase
H2O + O2 + Benzylamine => NH3 + H2O2 + Benzaldehyde
  unnamed reaction, rxn43098; EC 1.4.3.13; MetaCyc RXN-18951; Rhea 59424, 59425, 59426, 59427
H2O + O2 + L-Lysine => NH3 + H2O2 + 2-Oxo-6-aminocaproate
  L-lysine:oxygen 2-oxidoreductase (deaminating), rxn00310; EC 1.4.3.14; KEGG R00447; MetaCyc L-LYSINE-OXIDASE-RXN; Rhea 14437, 14438, 14439, 14440; also called L-Lysine:oxygen oxidoreductase(deaminating); L-lysine alpha-oxidase; L-lysine oxidase; L-lysyl-alpha-oxidase
H2O + O2 + D-Glutamate => NH3 + 2-Oxoglutarate + H2O2
  D-Glutamate:oxygen oxidoreductase (deaminating), rxn00210; EC 1.4.3.15, 1.4.3.7; dG'0 -23.0 +/- 1.1 kcal/mol (Group contribution); KEGG R00279; MetaCyc D-GLUTAMATE-OXIDASE-RXN, D-GLUTAMATED-ASPARTATE-OXIDASE-RXN; Rhea 10028, 10029, 10030, 10031; also called D-Glutamate(D-aspartate):oxygen oxidoreductase (deaminating); D-glutamate(D-aspartate) oxidase; D-glutamate(D-aspartate):oxygen oxidoreductase (deaminating); D-glutamic-aspartic oxidase
H2O + O2 + L-Aspartate => NH3 + H2O2 + Oxaloacetate
  L-Aspartic acid:oxygen oxidoreductase (deaminating), rxn00262; EC 1.4.3.16, 1.4.3.2; dG'0 -23.0 +/- 1.0 kcal/mol (Group contribution); KEGG R00357; BiGG ASPO1, ASPO7; Rhea 19025, 19026, 19027, 19028; also called L-aspartate oxidase; l-aspartate oxidase (producing oxaloacetate)
O2 + L-Aspartate => H2O2 + Iminoaspartate
  L-aspartate:oxygen oxidoreductase, rxn00338; EC 1.4.3.16; KEGG R00481; MetaCyc L-ASPARTATE-OXID-RXN; BiGG ASPO6; Rhea 25876, 25877, 25878, 25879; also called AO; L-aspartate oxidase; Laspo; NadB
L-Aspartate + Fumarate <=> Succinate + Iminoaspartate
  L-aspartate : fumarate oxidoreductase (deaminating), rxn08168; EC 1.4.3.16; MetaCyc RXN-9772; BiGG ASPO5; Rhea 30043, 30044, 30045, 30046; also called L-aspartate oxidase
O2 + L-Aspartate => H2O2 + Iminoaspartate
  L-aspartate oxidase, rxn20003; EC 1.4.3.16; KEGG R00481; MetaCyc L-ASPARTATE-OXID-RXN; BiGG ASPO6; Rhea 25876, 25877, 25878, 25879; also called AO; L-aspartate:oxygen oxidoreductase; Laspo; NadB; obsolete duplicate of rxn00338
H2O + O2 + L-Aspartate => NH3 + H2O2 + Oxaloacetate
  L-Aspartic acid:oxygen oxidoreductase (deaminating), rxn30304; EC 1.4.3.16, 1.4.3.2; dG'0 -23.0 +/- 1.0 kcal/mol (Group contribution); KEGG R00357; BiGG ASPO1, ASPO7; Rhea 19025, 19026, 19027, 19028; also called L-aspartate oxidase; l-aspartate oxidase (producing oxaloacetate); obsolete duplicate of rxn00262, rxn30722, rxn32053, rxn34557
H2O + O2 + L-Aspartate => NH3 + H2O2 + Oxaloacetate
  L-ASPARTATE-OXIDASE-RXN, rxn30722; EC 1.4.3.16, 1.4.3.2; dG'0 -23.0 +/- 1.0 kcal/mol (Group contribution); KEGG R00357; BiGG ASPO1, ASPO7; Rhea 19025, 19026, 19027, 19028; also called L-Aspartic acid:oxygen oxidoreductase (deaminating); L-aspartate oxidase; l-aspartate oxidase (producing oxaloacetate); obsolete duplicate of rxn00262, rxn30304, rxn32053, rxn34557
H2O + O2 + L-Aspartate => NH3 + H2O2 + Oxaloacetate
  L-aspartate oxidase, rxn32053; EC 1.4.3.16, 1.4.3.2; dG'0 -23.0 +/- 1.0 kcal/mol (Group contribution); KEGG R00357; BiGG ASPO1, ASPO7; Rhea 19025, 19026, 19027, 19028; also called L-Aspartic acid:oxygen oxidoreductase (deaminating); l-aspartate oxidase (producing oxaloacetate); obsolete duplicate of rxn00262, rxn30304, rxn30722, rxn34557
H2O + O2 + L-Aspartate => NH3 + H2O2 + Oxaloacetate
  L-aspartate oxidase, mitochondria, rxn34557; EC 1.4.3.16, 1.4.3.2; dG'0 -23.0 +/- 1.0 kcal/mol (Group contribution); KEGG R00357; BiGG ASPO1, ASPO7; Rhea 19025, 19026, 19027, 19028; also called L-Aspartic acid:oxygen oxidoreductase (deaminating); L-aspartate oxidase; l-aspartate oxidase (producing oxaloacetate); obsolete duplicate of rxn00262, rxn30304, rxn30722, rxn32053
L-Aspartate + Fumarate <=> Succinate + Iminoaspartate
  L-aspartate : fumarate oxidoreductase (deaminating), rxn38507; EC 1.4.3.16; MetaCyc RXN-9772; BiGG ASPO5; Rhea 30043, 30044, 30045, 30046; also called L-aspartate oxidase; obsolete duplicate of rxn08168
H2O + O2 + Glycine => NH3 + H2O2 + Glyoxalate
  glycine:oxygen oxidoreductase (deaminating), rxn00269; EC 1.4.3.19, 1.4.3.2, 1.4.3.3; dG'0 -21.6 +/- 0.7 kcal/mol (Group contribution); KEGG R00366; MetaCyc 1.4.3.19-RXN; BiGG GLYO1; Rhea 11532, 11533, 11534, 11535; also called Aminoacetic acid:oxygen oxidoreductase (deaminating); L-amino acid oxidase; Ophio-amino-acid oxidase; glycine oxidase
H2O + O2 + D-Alanine => NH3 + Pyruvate + H2O2
  D-alanine:oxygen oxidoreductase (deaminating), rxn04092; EC 1.4.3.19, 1.4.3.3; dG'0 -23.0 +/- 0.8 kcal/mol (Group contribution); KEGG R05861; MetaCyc RXN-8672; BiGG DALAOX, DAMOX_ALA; Rhea 22688, 22689, 22690, 22691; also called D-Alanine Oxidase; D-amino acid oxidase; glycine oxidase; glycine:oxygen oxidoreductase (deaminating)
H2O + O2 + Sarcosine => H2O2 + Glyoxalate + Methanamine
  sarcosine:oxygen oxidoreductase (deaminating), rxn04093; EC 1.4.3.19; KEGG R05862; MetaCyc RXN-8673; BiGG GLYOS; Rhea 15165, 15166, 15167, 15168; also called glycine oxidase; glycine:oxygen oxidoreductase (deaminating)
H2O + O2 + N-Ethylglycine => H2O2 + Glyoxalate + Ethylamine
  N-ethylglycine:oxygen oxidoreductase (deaminating), rxn04094; EC 1.4.3.19; KEGG R05863; MetaCyc RXN-8674; Rhea 12472, 12473, 12474, 12475; also called glycine oxidase; glycine:oxygen oxidoreductase (deaminating)
Glycine => 2 H+ + Iminoglycine
  glycine oxidase, rxn07295; EC 1.4.3.19; KEGG R07463; not balanced as written (CI:2)
O2 + Glycine => H2O2 + Iminoglycine
  glycine oxidase, rxn23045; EC 1.4.3.19; KEGG R07463; MetaCyc RXN-12614; Rhea 33343, 33344, 33345, 33346; also called glycine:oxygen oxidoreductase
H2O + O2 + D-Alanine => NH3 + Pyruvate + H2O2
  D-alanine:oxygen oxidoreductase (deaminating), rxn30307; EC 1.4.3.19, 1.4.3.3; dG'0 -23.0 +/- 0.8 kcal/mol (Group contribution); KEGG R05861; MetaCyc RXN-8672; BiGG DALAOX, DAMOX_ALA; Rhea 22688, 22689, 22690, 22691; also called D-Alanine Oxidase; D-amino acid oxidase; glycine oxidase; glycine:oxygen oxidoreductase (deaminating); obsolete duplicate of rxn04092
H2O + O2 + Glycine => NH3 + H2O2 + Glyoxalate
  L-amino acid oxidase, rxn38888; EC 1.4.3.19, 1.4.3.2, 1.4.3.3; dG'0 -21.6 +/- 0.7 kcal/mol (Group contribution); KEGG R00366; MetaCyc 1.4.3.19-RXN; BiGG GLYO1; Rhea 11532, 11533, 11534, 11535; also called Aminoacetic acid:oxygen oxidoreductase (deaminating); Ophio-amino-acid oxidase; glycine oxidase; glycine:oxygen oxidoreductase (deaminating); obsolete duplicate of rxn00269
H2O + O2 + Glyphosate => H2O2 + Glyoxalate + AMPA
  unnamed reaction, rxn42586; EC 1.4.3.19; MetaCyc RXN-17951; Rhea 52740, 52741, 52742, 52743
H2O + O2 + L-Lysine => NH3 + H2O2 + Allysine
  L-lysine:oxygen 6-oxidoreductase (deaminating), rxn07429; EC 1.4.3.20; KEGG R07598; MetaCyc 1.4.3.20-RXN; Rhea 22548, 22549, 22550, 22551; also called L-lysine 6-oxidase; L-lysine-epsilon-oxidase; Lod; LodA
H2O + O2 + Tyramine => NH3 + H2O2 + 4-Hydroxyphenylacetaldehyde
  Tyramine:oxygen oxidoreductase(deaminating)(flavin-containing), rxn01715; EC 1.4.3.21, 1.4.3.4, 1.4.3.6, 1.4.9.2, 1.4.99.4; KEGG R02382; MetaCyc RXN-5821; BiGG TYROXDApp; Rhea 30591, 30592, 30593, 30594
H2O + O2 + Aminoacetone => NH3 + H2O2 + 2-Oxopropanal
  aminoacetone:oxygen oxidoreductase(deaminating), rxn01833; EC 1.4.3.21, 1.4.3.4; dG'0 -21.6 +/- 0.9 kcal/mol (Group contribution); KEGG R02529; MetaCyc AMACETOXID-RXN; BiGG AACTOOR; Rhea 28186, 28187, 28188, 28189; also called Aminoacetone:oxygen oxidoreductase(deaminating)(flavin-containing); amine oxidase
H2O + O2 + Phenethylamine => NH3 + H2O2 + alpha-Tolualdehyde
  Phenethylamine:oxygen oxidoreductase (deaminating), rxn01903; EC 1.4.3.21, 1.4.3.4, 1.4.3.6; KEGG R02613; MetaCyc AMINEPHEN-RXN, RXN-10817; BiGG PEAMNO, PEAMNOpp; Rhea 25265, 25266, 25267, 25268; also called (copper-containing); Phenethylamine oxidase; phenylethylamine oxidase
H2O + O2 + 1,3-Propanediamine => NH3 + H2O2 + 3-Aminopropanal
  primary-amine oxidase, rxn02250; EC 1.4.3.21, 1.4.3.22, 1.4.3.6; dG'0 -24.0 +/- 1.1 kcal/mol (Group contribution); KEGG R03139; MetaCyc RXN-6381; Rhea 30895, 30896, 30897, 30898; also called (copper-containing); 1,3-Diaminopropane:oxygen oxidoreductase (deaminating)
O2 + N-Methylputrescine => NH3 + H2O2 + 1-Methylpyrrolinium
  primary-amine oxidase, rxn02828; EC 1.4.3.21; KEGG R04027; also called Amine:oxygen oxidoreductase (deaminating) (copper-containing)
H2O + O2 + Dopamine => NH3 + H2O2 + Protocatechuatealdehyde
  4-(2-Aminoethyl)-1,2-benzenediol:oxygen oxidoreductase(deaminating)(flavin-containing), rxn02993; EC 1.4.3.21, 1.4.3.4, 1.4.3.6, 1.4.9.2, 1.4.99.4; KEGG R04300; MetaCyc RXN6666-4; BiGG 42A12BOOXpp; Rhea 27946, 27947, 27948, 27949; also called 4-(2-Aminoethyl)-1,2-benzenediol:oxygen; oxidoreductase(deaminating)(flavin-containing)
H2O + O2 + N-Methylputrescine => NH3 + H2O2 + 4-Methylaminobutanal
  R05334, rxn03639; EC 1.4.3.21, 1.4.3.22; KEGG R05334; MetaCyc RXN-8244
H2O + O2 + Methanamine => NH3 + H2O2 + Formaldehyde
  methylamine:oxygen oxidoreductase (deaminating) (copper-containing), rxn04140; EC 1.4.3.21; KEGG R06154; Rhea 59420, 59421, 59422, 59423
H2O + O2 + Cadaverine => NH3 + H2O2 + 5-Aminopentanal
  primary-amine oxidase, rxn04571; EC 1.4.3.21; KEGG R06740; MetaCyc RXN-11784; Rhea 69132, 69133, 69134, 69135
H2O + O2 + RCH2NH2 <=> NH3 + H2O2 + RCHO
  RCH2NH2:oxygen oxidoreductase(deaminating)(flavin-containing), rxn06056; EC 1.4.3.21, 1.4.3.4; KEGG R01853; also called RCH2NH2:oxygen oxidoreductase (deaminating) (copper-containing)
H2O + O2 + Aminoacetone => NH3 + H2O2 + 2-Oxopropanal
  AMACETOXID-RXN.p, rxn19149; EC 1.4.3.21, 1.4.3.4; dG'0 -21.6 +/- 0.9 kcal/mol (Group contribution); KEGG R02529; MetaCyc AMACETOXID-RXN; BiGG AACTOOR; Rhea 28186, 28187, 28188, 28189; also called Aminoacetone:oxygen oxidoreductase(deaminating)(flavin-containing); amine oxidase; aminoacetone:oxygen oxidoreductase(deaminating); obsolete duplicate of rxn01833, rxn29982, rxn33386, rxn35209
H2O + O2 + Aliphatic-Amines <=> NH3 + H2O2 + Aldehydes
  Aliphatic-amine oxidase, rxn19154; EC 1.4.3.21; MetaCyc AMINEOXID-RXN
H2O + O2 + Aliphatic-Amines <=> NH3 + H2O2 + Aldehydes
  Aliphatic-amine oxidase, rxn19155; EC 1.4.3.21; MetaCyc AMINEOXID-RXN; obsolete duplicate of rxn19154, rxn19156
H2O + O2 + Aliphatic-Amines <=> NH3 + H2O2 + Aldehydes
  Aliphatic-amine oxidase, rxn19156; EC 1.4.3.21; MetaCyc AMINEOXID-RXN; obsolete duplicate of rxn19154, rxn19155
H2O + O2 + Phenethylamine => NH3 + H2O2 + alpha-Tolualdehyde
  AMINEPHEN-RXN.p, rxn19157; EC 1.4.3.21, 1.4.3.4, 1.4.3.6; KEGG R02613; MetaCyc AMINEPHEN-RXN, RXN-10817; BiGG PEAMNO, PEAMNOpp; Rhea 25265, 25266, 25267, 25268; also called (copper-containing); Phenethylamine oxidase; Phenethylamine:oxygen oxidoreductase (deaminating); phenylethylamine oxidase; obsolete duplicate of rxn01903, rxn29966, rxn30220
H2O + O2 + Primary-Amines <=> NH3 + H2O2 + Aldehydes
  benzylamine oxidase (incorrect), rxn25689; EC 1.4.3.21; MetaCyc RXN-9597; also called CAO (ambiguous); Cu-amine oxidase (ambiguous); Cu-containing amine oxidase (ambiguous); SSAO (ambiguous)
H2O + O2 + Primary-Amines <=> NH3 + H2O2 + Aldehydes
  benzylamine oxidase (incorrect), rxn25690; EC 1.4.3.21; MetaCyc RXN-9597; also called CAO (ambiguous); Cu-amine oxidase (ambiguous); Cu-containing amine oxidase (ambiguous); SSAO (ambiguous); obsolete duplicate of rxn25689
H2O + O2 + Dopamine => NH3 + H2O2 + Protocatechuatealdehyde
  RXN6666-4.m, rxn27000; EC 1.4.3.21, 1.4.3.4, 1.4.3.6, 1.4.9.2, 1.4.99.4; KEGG R04300; MetaCyc RXN6666-4; BiGG 42A12BOOXpp; Rhea 27946, 27947, 27948, 27949; also called 4-(2-Aminoethyl)-1,2-benzenediol:oxygen; 4-(2-Aminoethyl)-1,2-benzenediol:oxygen oxidoreductase(deaminating)(flavin-containing); oxidoreductase(deaminating)(flavin-containing); obsolete duplicate of rxn02993, rxn29954
H2O + O2 + Dopamine => NH3 + H2O2 + Protocatechuatealdehyde
  4-(2-Aminoethyl)-1,2-benzenediol:oxygen oxidoreductase(deaminating)(flavin-containing), rxn29954; EC 1.4.3.21, 1.4.3.4, 1.4.3.6, 1.4.9.2, 1.4.99.4; KEGG R04300; MetaCyc RXN6666-4; BiGG 42A12BOOXpp; Rhea 27946, 27947, 27948, 27949; also called 4-(2-Aminoethyl)-1,2-benzenediol:oxygen; oxidoreductase(deaminating)(flavin-containing); obsolete duplicate of rxn02993, rxn27000
H2O + O2 + Phenethylamine => NH3 + H2O2 + alpha-Tolualdehyde
  Phenethylamine oxidase, rxn29966; EC 1.4.3.21, 1.4.3.4, 1.4.3.6; KEGG R02613; MetaCyc AMINEPHEN-RXN, RXN-10817; BiGG PEAMNO, PEAMNOpp; Rhea 25265, 25266, 25267, 25268; also called (copper-containing); Phenethylamine:oxygen oxidoreductase (deaminating); phenylethylamine oxidase; obsolete duplicate of rxn01903, rxn19157, rxn30220
H2O + O2 + Tyramine => NH3 + H2O2 + 4-Hydroxyphenylacetaldehyde
  Tyramine:oxygen oxidoreductase(deaminating)(flavin-containing) (periplasm), rxn29967; EC 1.4.3.21, 1.4.3.4, 1.4.3.6, 1.4.9.2, 1.4.99.4; KEGG R02382; MetaCyc RXN-5821; BiGG TYROXDApp; Rhea 30591, 30592, 30593, 30594; also called Tyramine:oxygen oxidoreductase(deaminating)(flavin-containing); obsolete duplicate of rxn01715
H2O + O2 + Aminoacetone => NH3 + H2O2 + 2-Oxopropanal
  Aminoacetone:oxygen oxidoreductase(deaminating)(flavin-containing), rxn29982; EC 1.4.3.21, 1.4.3.4; dG'0 -21.6 +/- 0.9 kcal/mol (Group contribution); KEGG R02529; MetaCyc AMACETOXID-RXN; BiGG AACTOOR; Rhea 28186, 28187, 28188, 28189; also called amine oxidase; aminoacetone:oxygen oxidoreductase(deaminating); obsolete duplicate of rxn01833, rxn19149, rxn33386, rxn35209
H2O + O2 + Phenethylamine => NH3 + H2O2 + alpha-Tolualdehyde
  Phenethylamine oxidase, rxn30220; EC 1.4.3.21, 1.4.3.4, 1.4.3.6; KEGG R02613; MetaCyc AMINEPHEN-RXN, RXN-10817; BiGG PEAMNO, PEAMNOpp; Rhea 25265, 25266, 25267, 25268; also called (copper-containing); Phenethylamine:oxygen oxidoreductase (deaminating); phenylethylamine oxidase; obsolete duplicate of rxn01903, rxn19157, rxn29966
H2O + O2 + 1,3-Propanediamine => NH3 + H2O2 + 3-Aminopropanal
  RXN-6381, rxn30867; EC 1.4.3.21, 1.4.3.22, 1.4.3.6; dG'0 -24.0 +/- 1.1 kcal/mol (Group contribution); KEGG R03139; MetaCyc RXN-6381; Rhea 30895, 30896, 30897, 30898; also called (copper-containing); 1,3-Diaminopropane:oxygen oxidoreductase (deaminating); primary-amine oxidase; obsolete duplicate of rxn02250, rxn33822, rxn34579
H2O + O2 + Aminoacetone => NH3 + H2O2 + 2-Oxopropanal
  aminoacetone:oxygen oxidoreductase(deaminating), rxn33386; EC 1.4.3.21, 1.4.3.4; dG'0 -21.6 +/- 0.9 kcal/mol (Group contribution); KEGG R02529; MetaCyc AMACETOXID-RXN; BiGG AACTOOR; Rhea 28186, 28187, 28188, 28189; also called Aminoacetone:oxygen oxidoreductase(deaminating)(flavin-containing); amine oxidase; obsolete duplicate of rxn01833, rxn19149, rxn29982, rxn35209
H2O + O2 + 1,3-Propanediamine => NH3 + H2O2 + 3-Aminopropanal
  primary-amine oxidase, rxn33822; EC 1.4.3.21, 1.4.3.22, 1.4.3.6; dG'0 -24.0 +/- 1.1 kcal/mol (Group contribution); KEGG R03139; MetaCyc RXN-6381; Rhea 30895, 30896, 30897, 30898; also called (copper-containing); 1,3-Diaminopropane:oxygen oxidoreductase (deaminating); obsolete duplicate of rxn02250, rxn30867, rxn34579
H2O + O2 + 1,3-Propanediamine => NH3 + H2O2 + 3-Aminopropanal
  primary-amine oxidase, rxn34579; EC 1.4.3.21, 1.4.3.22, 1.4.3.6; dG'0 -24.0 +/- 1.1 kcal/mol (Group contribution); KEGG R03139; MetaCyc RXN-6381; Rhea 30895, 30896, 30897, 30898; also called (copper-containing); 1,3-Diaminopropane:oxygen oxidoreductase (deaminating); obsolete duplicate of rxn02250, rxn30867, rxn33822
H2O + O2 + Aminoacetone => NH3 + H2O2 + 2-Oxopropanal
  amine oxidase, glyoxysomal, rxn35209; EC 1.4.3.21, 1.4.3.4; dG'0 -21.6 +/- 0.9 kcal/mol (Group contribution); KEGG R02529; MetaCyc AMACETOXID-RXN; BiGG AACTOOR; Rhea 28186, 28187, 28188, 28189; also called Aminoacetone:oxygen oxidoreductase(deaminating)(flavin-containing); amine oxidase; aminoacetone:oxygen oxidoreductase(deaminating); obsolete duplicate of rxn01833, rxn19149, rxn29982, rxn33386
H2O + O2 + Methanamine => NH3 + H2O2 + Formaldehyde
  methylamine:oxygen oxidoreductase (deaminating) (copper-containing), rxn35274; EC 1.4.3.21; KEGG R06154; Rhea 59420, 59421, 59422, 59423; obsolete duplicate of rxn04140
H2O + O2 + Histamine => NH3 + H2O2 + H+ + Imidazole acetaldehyde
  1H-Imidazole-4-ethanamine:oxygen oxidoreductase (deaminating) (copper-containing), rxn01550; EC 1.4.3.22; KEGG R02150; MetaCyc RXN-9600; Rhea 25625, 25626, 25627, 25628; also called (copper-containing); 1H-Imidazole-4-ethanamine:oxygen oxidoreductase (deaminating); CAO (ambiguous); Cu-containing amine oxidase (ambiguous); not balanced as written (MI:+:-1/H:1|CI:1)
H2O + O2 + Tryptamine => NH3 + H2O2 + Indoleacetaldehyde
  Tryptamine:oxygen oxidoreductase(deaminating), rxn01564; EC 1.4.3.22, 1.4.3.4, 1.4.3.6; KEGG R02173; MetaCyc RXN-1401; Rhea 59416, 59417, 59418, 59419; also called Tryptamine:oxygen oxidoreductase(deaminating)(flavin-containing); tryptamine oxidase
H2O + O2 + Tryptamine => NH3 + H2O2 + Indoleacetaldehyde
  tryptamine oxidase, rxn23700; EC 1.4.3.22, 1.4.3.4, 1.4.3.6; KEGG R02173; MetaCyc RXN-1401; Rhea 59416, 59417, 59418, 59419; also called Tryptamine:oxygen oxidoreductase(deaminating); Tryptamine:oxygen oxidoreductase(deaminating)(flavin-containing); obsolete duplicate of rxn01564, rxn30785, rxn31773
H2O + O2 + Diamines <=> NH3 + H2O2 + Monoamines
  RXN-9599.c, rxn25693; EC 1.4.3.22; MetaCyc RXN-9599; not balanced as written (CPDFORMERROR)
H2O + Histamine + O2- => NH3 + H2O2 + H+ + Imidazole acetaldehyde
  RXN4LZ-7432.c, rxn28876; EC 1.4.3.22; not balanced as written (MI:+:-1/H:1|CI:2)
H2O + O2 + Tryptamine => NH3 + H2O2 + Indoleacetaldehyde
  RXN-1401, rxn30785; EC 1.4.3.22, 1.4.3.4, 1.4.3.6; KEGG R02173; MetaCyc RXN-1401; Rhea 59416, 59417, 59418, 59419; also called Tryptamine:oxygen oxidoreductase(deaminating); Tryptamine:oxygen oxidoreductase(deaminating)(flavin-containing); tryptamine oxidase; obsolete duplicate of rxn01564, rxn23700, rxn31773
H2O + O2 + Histamine => NH3 + H2O2 + H+ + Imidazole acetaldehyde
  R_1H_Imidazole_4_ethanamine_oxygen_oxidoreductase__deaminating___copper_containing_, rxn31428; EC 1.4.3.22; KEGG R02150; MetaCyc RXN-9600; Rhea 25625, 25626, 25627, 25628; also called (copper-containing); 1H-Imidazole-4-ethanamine:oxygen oxidoreductase (deaminating); 1H-Imidazole-4-ethanamine:oxygen oxidoreductase (deaminating) (copper-containing); CAO (ambiguous); not balanced as written (MI:+:-1/H:1|CI:1); obsolete duplicate of rxn01550, rxn33622, rxn35251
H2O + O2 + Tryptamine => NH3 + H2O2 + Indoleacetaldehyde
  Tryptamine:oxygen oxidoreductase(deaminating), rxn31773; EC 1.4.3.22, 1.4.3.4, 1.4.3.6; KEGG R02173; MetaCyc RXN-1401; Rhea 59416, 59417, 59418, 59419; also called Tryptamine:oxygen oxidoreductase(deaminating)(flavin-containing); tryptamine oxidase; obsolete duplicate of rxn01564, rxn23700, rxn30785
H2O + O2 + Histamine => NH3 + H2O2 + H+ + Imidazole acetaldehyde
  1H-Imidazole-4-ethanamine:oxygen oxidoreductase (deaminating), rxn33622; EC 1.4.3.22; KEGG R02150; MetaCyc RXN-9600; Rhea 25625, 25626, 25627, 25628; also called (copper-containing); 1H-Imidazole-4-ethanamine:oxygen oxidoreductase (deaminating) (copper-containing); CAO (ambiguous); Cu-containing amine oxidase (ambiguous); not balanced as written (MI:+:-1/H:1|CI:1); obsolete duplicate of rxn01550, rxn31428, rxn35251
H2O + O2 + Histamine => NH3 + H2O2 + H+ + Imidazole acetaldehyde
  amine oxidase, rxn35251; EC 1.4.3.22; KEGG R02150; MetaCyc RXN-9600; Rhea 25625, 25626, 25627, 25628; also called (copper-containing); 1H-Imidazole-4-ethanamine:oxygen oxidoreductase (deaminating); 1H-Imidazole-4-ethanamine:oxygen oxidoreductase (deaminating) (copper-containing); CAO (ambiguous); not balanced as written (MI:+:-1/H:1|CI:1); obsolete duplicate of rxn01550, rxn31428, rxn33622
O2 + 7-Chloro-L-tryptophan => H2O2 + 2-Imino-3-(7-chloroindol-3-yl)propanoate
  7-chloro-L-tryptophan:oxygen oxidoreductase, rxn16404; EC 1.4.3.23; KEGG R09560; MetaCyc RXN-10843; Rhea 27302, 27303, 27304, 27305; also called 7-chloro-L-tryptophan oxidase; RebO